3,4,6-trihydroxy-cis-cinnamate (cpd25046) in ModelSEED biochemistry

formula C9H7O5, charge -1, mass 196.0; SMILES O=C([O-])/C=C\c1cc(O)c(O)cc1O; InChIKey GUOJZFSYQUIYCN-UPHRSURJSA-M

Synonyms: 3,4,6-trihydroxy-cis-cinnamic acid

MetaCyc CPD-8096

Formed in:
- 3-(2-propenoic acid)-4,6-hydroxy cyclohexa-2,5-dienone => 3,4,6-trihydroxy-cis-cinnamate (rxn24824, EC 5.3.-.-)
- H2O + Esculetin => H+ + 3,4,6-trihydroxy-cis-cinnamate (rxn24825)
- Protocatechuate => 3,4,6-trihydroxy-cis-cinnamate (rxn28420)
- CAFFEATE => 3,4,6-trihydroxy-cis-cinnamate (rxn28421)
- Esculetin => 3,4,6-trihydroxy-cis-cinnamate (rxn30954)
Consumed in:
- 3,4,6-trihydroxy-cis-cinnamate => Gallate (rxn28418)